# FAF1
Type: protein
Organism: Homo sapiens
Identifier: Q9UNN5
Protein name: FAS-associated factor 1

Curated causal relations that act on it:
- AURKA (Aurora kinase A) down-regulates the activity of FAF1 by phosphorylation at Ser291 (DVHMVSDsDGDDFED), Ser289 (ITDVHMVsDSDGDDF).
  Evidence (PMID 18790738; Homo sapiens): This study reports that aurora-a (aur-a) phosphorylates fas-associated factor-1 (faf1) at ser-289 and ser-29 our findings support the negative feedback regulation of aur-a via phosphorylation of the death-promoting protein, faf1
- CSNK2A1 (Casein kinase II subunit alpha) down-regulates the activity of FAF1 by phosphorylation at Ser289 (ITDVHMVsDSDGDDF), Ser291 (DVHMVSDsDGDDFED).
  Evidence (PMID 12832043; Chlorocebus aethiops): We previously identified the Fas-associated factor FAF1 as an in vitro substrate of protein kinase CK2 and determined Ser289 and Ser291 as phosphorylation sites. Therefore we assume that CK2‐mediated FAF1 phosphorylation influences the nuclear localization of FAF1   it implies that the major function of FAF1 might not be in the cytoplasm as an interacting partner of Fas.
- IKBKE (Inhibitor of nuclear factor kappa-B kinase subunit epsilon) destabilizes FAF1 by phosphorylation at Ser556 (EREAIRLsLEQALPP).
  Evidence (PMID 30472208; Homo sapiens, HEK-293T cell): Upon virus infection, the kinase IKKɛ directly phosphorylates FAF1 at Ser556 and triggers FAF1 de-aggregation. Moreover, Ser556 phosphorylation promotes FAF1 lysosomal degradation, consequently relieving FAF1-dependent suppression of MAVS.